MNXR102308: Phosphatidate transport via ABC system (n-C16:1, periplasm)

Reaction: H(+) [side 1] + ADP [side 1] + 1,2-dihexadec-9-enoyl-sn-glycerol 3-phosphate [side 2] + phosphate [side 1] = ATP [side 1] + 1,2-dihexadec-9-enoyl-sn-glycerol 3-phosphate [side 1] + H2O [side 1]
Mass and charge balanced. Transport between compartments.
Compounds:
- H(+) (MNXM1; mnx:PROTON), H, charge 1, SMILES [H+]
- ADP (MNXM40333; chebi:456216), C10H12N5O10P2, charge -3, SMILES NC1=NC=NC2=C1N=CN2[C@@H]1O[C@H](COP(=O)([O-])OP(=O)([O-])[O-])[C@@H](O)[C@H]1O
- 1,2-dihexadec-9-enoyl-sn-glycerol 3-phosphate (MNXM90510; biggM:pa161), C35H64O8P, charge -1, SMILES CCCCCCC=CCCCCCCCC(=O)OCC(COP(=O)([O-])O)OC(=O)CCCCCCCC=CCCCCCC
- phosphate (MNXM9; chebi:43474), HO4P, charge -2, SMILES [H]OP(=O)([O-])[O-]
- ATP (MNXM3; chebi:30616), C10H12N5O13P3, charge -4, SMILES NC1=NC=NC2=C1N=CN2[C@@H]1O[C@H](COP(=O)([O-])OP(=O)([O-])OP(=O)([O-])[O-])[C@@H](O)[C@H]1O
- H2O (WATER; mnx:WATER), H2O, charge 0, SMILES [H]O[H]

The same reaction in each source database:
- BiGG PA161abcpp (Phosphatidate transport via ABC system (n-C16:1, periplasm)): ADP C10H12N5O10P2 [cytosol] + H+ [cytosol] + Phosphate [cytosol] + 1,2-dihexadec-9-enoyl-sn-glycerol 3-phosphate [periplasm] = ATP C10H12N5O13P3 [cytosol] + H2O H2O [cytosol] + 1,2-dihexadec-9-enoyl-sn-glycerol 3-phosphate [cytosol]
- ModelSEED rxn09057 (phosphatidate transport via ABC system (n-C16:1, periplasm); PA161abcpp; phosphatidate transport via ABC system (n-C16:1)): H2O [inside] + ATP [inside] + 1,2-dihexadec-9-enoyl-sn-glycerol 3-phosphate [inside] = ADP [inside] + Phosphate [inside] + H+ [inside] + 1,2-dihexadec-9-enoyl-sn-glycerol 3-phosphate [outside]
